RIOK1 (RIO kinase 1 (yeast))
Signalling relations curated in SPIKE. Organism: Homo sapiens.

- Upstream: ATM regulates (effect not stated) RIOK1 by phosphorylation [Matsuoka 2007, PMID 17525332]
- Interacts with: YWHAB [PMID 15324660]